Reaction class: C5x-C6a:N1y+*-*+O6a:C1x+O5x-C1b+O6a; N1y-N1b:C5x-*:C1c+C1x-C1c+C1b
KEGG reaction class RC01389 (atom-type changes at the reaction centre, the different atoms and the matched atoms)

Substrate-product pairs:
  L-N2-(2-Carboxyethyl)arginine / Deoxyguanidinoproclavaminic acid

Reactions:
  L-N2-(2-Carboxyethyl)arginine + ATP <=> Deoxyguanidinoproclavaminic acid + AMP + Diphosphate (R05467)
